Menaquinone biosynthesis in Acidothermus cellulolyticus (strain ATCC 43068 / DSM 8971 / 11B)

Class: Quinol/quinone metabolism

Member: Aminodeoxyfutalosine deaminase, gene Acel_0264, UniProt A0LRH8, EC 3.5.4.40
  6-amino-6-deoxyfutalosine + H2O + H(+) = futalosine + NH4(+) [RHEA:40075] PMID:21098241, PMID:23972005
  Cofactors: Zn(2+)
  Evidence for the pathway: experimental (PMID:21098241, PMID:23972005)
Member: Futalosine hydrolase, gene mqnB (Acel_0106), UniProt A0LR22, EC 3.2.2.26
  futalosine + H2O = dehypoxanthine futalosine + hypoxanthine [RHEA:25904] PMID:21098241
  Function: Catalyzes the hydrolysis of futalosine (FL) to dehypoxanthine futalosine (DHFL) and hypoxanthine, a step in the biosynthesis of menaquinone (MK, vitamin K2). Cannot directly use aminodeoxyfutalosine (AFL) as a substrate.
  Evidence for the pathway: experimental (PMID:21098241)
